# Ubiquitin E3 ligase (CSN1, CSN8, HRT1, SKP1, SKP2, CUL1, CUL2, CUL3)

Organism: Homo sapiens

## Subunits
COP9 signalosome complex subunit 8 (COPS8, UniProt Q99627). Component of the COP9 signalosome complex (CSN), a complex involved in various cellular and developmental processes. The CSN complex is an essential regulator of the ubiquitin (Ubl) conjugation pathway by mediating the deneddylation of the cullin subunits of SCF-type E3 ligase complexes, leading to decrease the Ubl ligase activity of SCF-type complexes such as SCF, CSA or DDB2. The complex is also involved in phosphorylation of p53/TP53, c-jun/JUN, IkappaBalpha/NFKBIA, ITPK1 and IRF8/ICSBP, possibly via its association with CK2 and PKD kinases. CSN-dependent phosphorylation of TP53 and JUN promotes and protects degradation by the Ubl system, respectively.
Cullin-1 (CUL1, UniProt Q13616). Core component of multiple cullin-RING-based SCF (SKP1-CUL1-F-box protein) E3 ubiquitin-protein ligase complexes, which mediate the ubiquitination of proteins involved in cell cycle progression, signal transduction and transcription. In the SCF complex, serves as a rigid scaffold that organizes the SKP1-F-box protein and RBX1 subunits. May contribute to catalysis through positioning of the substrate and the ubiquitin-conjugating enzyme. The E3 ubiquitin-protein ligase activity of the complex is dependent on the neddylation of the cullin subunit and exchange of the substrate recognition component is mediated by TIP120A/CAND1. The functional specificity of the SCF complex depends on the F-box protein as substrate recognition component. SCF(BTRC) and SCF(FBXW11) direct ubiquitination of CTNNB1 and participate in Wnt signaling. SCF(FBXW11) directs ubiquitination of phosphorylated NFKBIA. SCF(BTRC) directs ubiquitination of NFKBIB, NFKBIE, ATF4, SMAD3, SMAD4, CDC25A, FBXO5 and probably NFKB2. SCF(SKP2) directs ubiquitination of phosphorylated CDKN1B/p27kip and is involved in regulation of G1/S transition. SCF(SKP2) directs ubiquitination of ORC1, CDT1, RBL2, ELF4, CDKN1A, RAG2, FOXO1A, and probably MYC and TAL1. SCF(FBXW7) directs ubiquitination of cyclin E, NOTCH1 released notch intracellular domain (NICD), and probably PSEN1. SCF(FBXW2) directs ubiquitination of GCM1. SCF(FBXO32) directs ubiquitination of MYOD1. SCF(FBXO7) directs ubiquitination of BIRC2 and DLGAP5. SCF(FBXO33) directs ubiquitination of YBX1. SCF(FBXO1) directs ubiquitination of BCL6 and DTL but does not seem to direct ubiquitination of TP53. SCF(BTRC) mediates the ubiquitination of NFKBIA at 'Lys-21' and 'Lys-22'; the degradation frees the associated NFKB1-RELA dimer to translocate into the nucleus and to activate transcription. SCF(CCNF) directs ubiquitination of CCP110. SCF(FBXL3) and SCF(FBXL21) direct ubiquitination of CRY1 and CRY2. SCF(FBXO9) direct ubiquitination of TTI1 and TELO2. SCF(FBXO10) directs ubiquitination of BCL2.
Cullin-2 (CUL2, UniProt Q13617). Core component of multiple cullin-RING-based ECS (ElonginB/C-CUL2/5-SOCS-box protein) E3 ubiquitin-protein ligase complexes, which mediate the ubiquitination of target proteins. May serve as a rigid scaffold in the complex and may contribute to catalysis through positioning of the substrate and the ubiquitin-conjugating enzyme. The E3 ubiquitin-protein ligase activity of the complex is dependent on the neddylation of the cullin subunit and is inhibited by the association of the deneddylated cullin subunit with TIP120A/CAND1 (By similarity). The functional specificity of the ECS complex depends on the substrate recognition component. ECS(VHL) mediates the ubiquitination of hypoxia-inducible factor (HIF).
Cullin-3 (CUL3, UniProt Q13618). Core component of multiple cullin-RING-based BCR (BTB-CUL3-RBX1) E3 ubiquitin-protein ligase complexes which mediate the ubiquitination and subsequent proteasomal degradation of target proteins. As a scaffold protein may contribute to catalysis through positioning of the substrate and the ubiquitin-conjugating enzyme. The E3 ubiquitin-protein ligase activity of the complex is dependent on the neddylation of the cullin subunit and is inhibited by the association of the deneddylated cullin subunit with TIP120A/CAND1 (By similarity). The functional specificity of the BCR complex depends on the BTB domain-containing protein as the substrate recognition component. BCR(KLHL42) is involved in ubiquitination of KATNA1. BCR(SPOP) is involved in ubiquitination of BMI1/PCGF4, BRMS1, H2AFY and DAXX, GLI2 and GLI3. Can also form a cullin-RING-based BCR (BTB-CUL3-RBX1) E3 ubiquitin-protein ligase complex containing homodimeric SPOPL or the heterodimer formed by SPOP and SPOPL; these complexes have lower ubiquitin ligase activity. BCR(KLHL9-KLHL13) controls the dynamic behavior of AURKB on mitotic chromosomes and thereby coordinates faithful mitotic progression and completion of cytokinesis. BCR(KLHL12) is involved in ER-Golgi transport by regulating the size of COPII coats, thereby playing a key role in collagen export, which is required for embryonic stem (ES) cells division: BCR(KLHL12) acts by mediating monoubiquitination of SEC31 (SEC31A or SEC31B). BCR(KLHL3) acts as a regulator of ion transport in the distal nephron; by mediating ubiquitination of WNK4. The BCR(KLHL20) E3 ubiquitin ligase complex is involved in interferon response and anterograde Golgi to endosome transport: it mediates both ubiquitination leading to degradation and 'Lys-33'-linked ubiquitination (PubMed:20389280, PubMed:21840486, PubMed:21670212, PubMed:24768539). The BCR(KLHL21) E3 ubiquitin ligase complex regulates localization of the chromosomal passenger complex (CPC) from chromosomes to the spindle midzone in anaphase and mediates the ubiquitination of AURKB. The BCR(KLHL22) ubiquitin ligase complex mediates monoubiquitination of PLK1, leading to PLK1 dissociation from phosphoreceptor proteins and subsequent removal from kinetochores, allowing silencing of the spindle assembly checkpoint (SAC) and chromosome segregation. The BCR(KLHL25) ubiquitin ligase complex is involved in translational homeostasis by mediating ubiquitination and subsequent degradation of hypophosphorylated EIF4EBP1 (4E-BP1). Involved in ubiquitination of cyclin E and of cyclin D1 (in vitro) thus involved in regulation of G1/S transition. Involved in the ubiquitination of KEAP1, ENC1 and KLHL41. In concert with ATF2 and RBX1, promotes degradation of KAT5 thereby attenuating its ability to acetylate and activate ATM.
COP9 signalosome complex subunit 1 (GPS1, UniProt Q13098). Essential component of the COP9 signalosome complex (CSN), a complex involved in various cellular and developmental processes. The CSN complex is an essential regulator of the ubiquitin (Ubl) conjugation pathway by mediating the deneddylation of the cullin subunits of SCF-type E3 ligase complexes, leading to decrease the Ubl ligase activity of SCF-type complexes such as SCF, CSA or DDB2. The complex is also involved in phosphorylation of p53/TP53, c-jun/JUN, IkappaBalpha/NFKBIA, ITPK1 and IRF8/ICSBP, possibly via its association with CK2 and PKD kinases. CSN-dependent phosphorylation of TP53 and JUN promotes and protects degradation by the Ubl system, respectively. Suppresses G-protein- and mitogen-activated protein kinase-mediated signal transduction.
E3 ubiquitin-protein ligase RBX1 (RBX1, UniProt P62877), EC 6.3.2.-. E3 ubiquitin ligase component of multiple cullin-RING-based E3 ubiquitin-protein ligase complexes which mediate the ubiquitination and subsequent proteasomal degradation of target proteins, including proteins involved in cell cycle progression, signal transduction, transcription and transcription-coupled nucleotide excision repair. The functional specificity of the E3 ubiquitin-protein ligase complexes depends on the variable substrate recognition components. As a component of the CSA complex promotes the ubiquitination of ERCC6 resulting in proteasomal degradation. Through the RING-type zinc finger, seems to recruit the E2 ubiquitination enzyme, like CDC34, to the complex and brings it into close proximity to the substrate. Probably also stimulates CDC34 autoubiquitination. May be required for histone H3 and histone H4 ubiquitination in response to ultraviolet and for subsequent DNA repair. Promotes the neddylation of CUL1, CUL2, CUL4 and CUL4 via its interaction with UBE2M. Involved in the ubiquitination of KEAP1, ENC1 and KLHL41. In concert with ATF2 and CUL3, promotes degradation of KAT5 thereby attenuating its ability to acetylate and activate ATM.
S-phase kinase-associated protein 1 (SKP1, UniProt P63208). Essential component of the SCF (SKP1-CUL1-F-box protein) ubiquitin ligase complex, which mediates the ubiquitination of proteins involved in cell cycle progression, signal transduction and transcription. In the SCF complex, serves as an adapter that links the F-box protein to CUL1. The functional specificity of the SCF complex depends on the F-box protein as substrate recognition component. SCF(BTRC) and SCF(FBXW11) direct ubiquitination of CTNNB1 and participate in Wnt signaling. SCF(FBXW11) directs ubiquitination of phosphorylated NFKBIA. SCF(BTRC) directs ubiquitination of NFKBIB, NFKBIE, ATF4, SMAD3, SMAD4, CDC25A, FBXO5 and probably NFKB2. SCF(SKP2) directs ubiquitination of phosphorylated CDKN1B/p27kip and is involved in regulation of G1/S transition. SCF(SKP2) directs ubiquitination of ORC1, CDT1, RBL2, ELF4, CDKN1A, RAG2, FOXO1A, and probably MYC and TAL1. SCF(FBXW7) directs ubiquitination of cyclin E, NOTCH1 released notch intracellular domain (NICD), and probably PSEN1. SCF(FBXW2) directs ubiquitination of GCM1. SCF(FBXO32) directs ubiquitination of MYOD1. SCF(FBXO7) directs ubiquitination of BIRC2 and DLGAP5. SCF(FBXO33) directs ubiquitination of YBX1. SCF(FBXO11) directs ubiquitination of BCL6 and DTL but does not seem to direct ubiquitination of TP53. SCF(BTRC) mediates the ubiquitination of NFKBIA at 'Lys-21' and 'Lys-22'; the degradation frees the associated NFKB1-RELA dimer to translocate into the nucleus and to activate transcription. SCF(CCNF) directs ubiquitination of CCP110. SCF(FBXL3) and SCF(FBXL21) direct ubiquitination of CRY1 and CRY2. SCF(FBXO9) direct ubiquitination of TTI1 and TELO2. SCF(FBXO10) direct ubiquitination of BCL2.
S-phase kinase-associated protein 2 (SKP2, UniProt Q13309). Substrate recognition component of a SCF (SKP1-CUL1-F-box protein) E3 ubiquitin-protein ligase complex which mediates the ubiquitination and subsequent proteasomal degradation of target proteins involved in cell cycle progression, signal transduction and transcription. Specifically recognizes phosphorylated CDKN1B/p27kip and is involved in regulation of G1/S transition. Degradation of CDKN1B/p27kip also requires CKS1. Recognizes target proteins ORC1, CDT1, RBL2, KMT2A/MLL1, CDK9, RAG2, FOXO1, UBP43, and probably MYC, TOB1 and TAL1. Degradation of TAL1 also requires STUB1. Recognizes CDKN1A in association with CCNE1 or CCNE2 and CDK2. Promotes ubiquitination and destruction of CDH1 in a CK1-Dependent Manner, thereby regulating cell migration.